DUMP biosynthesis in Heliobacterium modesticaldum (strain ATCC 51547 / Ice1)

Class: Pyrimidine metabolism

Sub-pathway: dUMP from dCTP (dUTP route)
Step 2 of 2: Deoxyuridine 5'-triphosphate nucleotidohydrolase, gene dut (Helmi_23970), UniProt B0TAH2, EC 3.6.1.23
  dUTP + H2O = dUMP + diphosphate + H(+) [RHEA:10248]
  Cofactors: Mg(2+)
  Function: This enzyme is involved in nucleotide metabolism: it produces dUMP, the immediate precursor of thymidine nucleotides and it decreases the intracellular concentration of dUTP so that uracil cannot be incorporated into DNA.
  Evidence for the pathway: by sequence model
